# Rilpivirine Action Pathway (SMP0000744, PW000721)

Organism: Homo sapiens
Category: Drug Action

## Summary
Rilpivirine, sold as Edurant, is an antiretroviral drug that works as a non-nucleoside reverse transcriptase inhibitor (NNRTI) to treat HIV infections. NNRTI drugs work by entering the cell that HIV is present in, and binding to HIV's reverse transcriptase protein. This inactivates it, preventing HIV from being able to produce cDNA from its RNA genome, effectively stopping it from replicating its genome and spreading. While NNRTIs are able to prevent HIV from replicating, it does not destroy the virus, and it is only useful to help slow down the progression of the disease, not curing it.

## Reactions
1. Adenosine triphosphate => Pyrophosphate + Adenosine monophosphate; in Nucleus

## Metabolites
Adenosine monophosphate; Adenosine triphosphate; Pyrophosphate

## References
PMID 23099850